Organism: Homo sapiens
Source: IntOGen, type

Members (29):
- AURKA, BAP1, BRCA1, BRCA2, CCND2, CCND3, CCNE1, CDK4, CDK6, CDKN1B, CDKN2A, CDKN2B, EGFR, ERBB2, FBXW7, FGFR1, FGFR2, FGFR3, IGF1R, MDM2, MDM4, MET, NF1, NF2, PTEN, SMARCA4, SMARCB1, STK11, TP53

Category: CNA